Organisms with evidence: Ruta graveolens
Source: PlantCyc 17.0

Reactions in order:
1. 4-coumarate + coenzyme A + ATP => (E)-4-coumaroyl-CoA + AMP + pyrophosphate (EC 6.2.1.12)
   enzyme: 4-coumarate coenzyme A ligase [Lithospermum erythrorhizon], encoded by LE4CL-1; activated by Mg2+ (allosteric); evidence: PMID 8564301, 12232327. Note: 4-coumarate coenzyme A ligase (4CL) is the first enzyme involved in the conversion of 4-coumarate to 4-hydroxybenzoate, an important intermediate in the biosynthesis of quinones, general phenylpropanoid biosynthesis, and lignin biosynthesis. Two near full-length cDNAs (LE4CL-1, LE4CL-2), which encode 4-coumarate coenzyme A ligase (4CL), were cloned from a library of Lithospermum erythrorhizon. Genomic southern blot experiments suggested that there are probably three copies of LE4CL-1, whose transcription level was higher than that of LE4CL-2, in the Lithospermum erythrorhizon genome. The enzyme activity was demonstrated in cell free extracts, and was dependent on ATP, Mg2+, and coenzyme A.
   enzyme: 4-coumarate coenzyme A ligase [Arabidopsis thaliana], encoded by 4CL5 (AT3G21230)
   enzyme: 4-Coumarate:coenzyme A ligase [Sorghum bicolor], encoded by Sb04g005210.1; evidence: PMID 22313236. Note: 4-coumarate:CoA ligase (4CL) catalyzes the formation of 4-coumaroyl CoA, a precursor of monolignols. Phylogenetic analysis of the sorghum genome revealed 24 4CL(-like) proteins, five of which cluster with bona fide 4CLs from other species. Using a map-based cloning approach and analysis of two independent mutant alleles, the sorghum brown midrib2 (bmr2) locus was shown to encode 4CL. In vitro enzyme assays indicated that its preferred substrate is 4-coumarate. Missense mutations in the two bmr2 alleles result in loss of 4CL activity, probably as a result of improper folding as indicated by molecular modeling. Bmr2 is the most highly expressed 4CL in sorghum stems, leaves and roots, both at the seedling stage and in pre-flowering plants, but the products of several paralogs also display 4CL activity and compensate for some of the lost activity. The contribution of the paralogs varies between developmental stages and tissues. Gene expression assays indicated that Bmr2 is under auto-regulatory control, as reduced 4CL activity results in over-expression of the defective gene. Several 4CL paralogs are also up-regulated in response to the mutation.
   enzyme: 4-coumarate--CoA ligase [Oryza sativa], encoded by LOC_Os02g08100.1 (LOC_Os02g08100); evidence: PMID 21807887. Note: 4-Coumarate:coenzyme A ligase (4CL; EC 6.2.1.12) is a key enzyme in the phenylpropanoid metabolic pathways for monolignol and flavonoid biosynthesis. Its function is not completely understood in monocotyledons, which display a different monolignol composition and phenylpropanoid profile. In this study, five members of the 4CL gene family in the rice (Oryza sativa) genome were cloned and analyzed. Suppression of the expression of one of them, Os4CL3, resulted in significant lignin reduction, shorter plant growth, and other morphological changes. The 4CL-suppressed transgenics also displayed decreased panicle fertility, which may be attributed to abnormal anther development as a result of disrupted lignin synthesis. This study demonstrates that the rice 4CLs exhibit different in vitro catalytic properties from those in dicots and that 4CL-mediated metabolism in vivo may play important roles in regulating a broad range of biological events over the course of rice growth and development.
   enzyme: 4-coumarate--CoA ligase [Petroselinum crispum], encoded by 4CL2; evidence: PMID 921295, 3169018, 23644174. Note: There are two 4-coumarate:CoA ligase (4CL) isoenzymes in parsley (Petroselinum crispum, enoded by the 4CL1 and 4CL2 genes. The enzymes are specific for cinnamate and its ring-substituted derivatives. Similar activity has been observed with 4-coumarate and ferulate. The enzymes activity increases greatly upon irradiation of the cells. Near full-length cDNAs corresponding to the two genes have been sequenced and their primary structures were deduced. In order to purify the enzymes, RNA isolated from elicitor-treated cells was translated in vitro, and the products were immunoprecipitated with 4CL-specific antiserum and separated by two-dimensional polyacrylamide-gel electrophoresis. The two isoenzymes, which are nearly identical in their primary structures, are indistinguishable with regard to substrate specificity. The 4CL2 gene has been cloned and expressed in Escherichia coli for multiple projects aimed at the recombinant production of flavonoids [PMID 17468269, 23644174].
   enzyme: 4-coumarate:coenzyme A ligase [Pinus massoniana], encoded by 4CL1. Note: The coumarate:coenzyme A ligase 1 gene, isolated from Pinus massoniana Lamb (Pm4CL1), was functionally characterized using transgenic tobacco (Nicotiana tabacum L.) as a model plant. Results revealed that 4CL1 enzyme activity and lignin content in most antisense Pm4CL1 transgenic tobacco lines were decreased as compared to wild-type. In contrast, in the sense Pm4CL1 transgenic tobacco lines, average 4CL1 enzyme activity and lignin content were increased. These results support the participation of Pm4CL1 in lignin biosynthesis in P. massoniana.
   enzyme: 4-coumarate-CoA ligase [Arabidopsis thaliana], encoded by 4CL1 (AT1G51680), 4CL2 (AT3G21240), 4CL3 (AT1G65060); evidence: PMID 10417722. Note: 4-coumarate coenzyme A ligase is encoded by a gene family of three members, 4CL1, 4CL2 and 4CL3. The 4CL1, 4CL2 and 4CL3 proteins were expressed in E. coli where they were shown to have different substrate specificities. 4CL1 has higher substrate specificity for 4-coumarate and caffeate than ferulate. 4CL2 has higher specificity for caffeate than coumarate, and ferulate is not a substrate of 4CL2. 4CL3 has higher specificity for 4-coumarate than caffeate and ferulate. All three proteins are also able to convert cinnamate, albeit with low efficiency, and none would convert sinapate.
   enzyme: 4-coumarate coenzyme A ligase [Arabidopsis thaliana], encoded by 4CL1 (AT1G51680); evidence: PMID 10417722. Note: 4-coumarate coenzyme A ligase is encoded by a gene family of three members, 4CL1, 4CL2 and 4CL3. The 4CL1, 4CL2 and 4CL3 proteins were expressed in E. coli where they were shown to have different substrate specificities. 4CL1 has higher substrate specificity for 4-coumarate and caffeate than ferulate. 4CL2 has higher specificity for caffeate than coumarate, and ferulate is not a substrate of 4CL2. 4CL3 has higher specificity for 4-coumarate than caffeate and ferulate. All three proteins are also able to convert cinnamate, albeit with low efficiency, and none would convert sinapate.
   enzyme: 4-Coumarate:coenzyme A ligase [Panicum virgatum], encoded by Pavirv00037939m; evidence: PMID 21790609. Note: 4-Coumarate:coenzyme A ligase (4CL) is one of the key enzymes involved in the monolignol biosynthethic pathway. Two homologous 4CL genes, Pv4CL1 and Pv4CL2, were identified in switchgrass (Panicum virgatum) through phylogenetic analysis. Gene expression patterns and enzymatic activity assays suggested that Pv4CL1 is involved in monolignol biosynthesis. Stable transgenic plants were obtained with Pv4CL1 down-regulated. RNA interference of Pv4CL1 reduced extractable 4CL activity by 80%, leading to a reduction in lignin content with decreased guaiacyl unit composition. Altered lignification patterns in the stems of RNAi transgenic plants were observed with phloroglucinol-HCl staining. The transgenic plants also had uncompromised biomass yields. The results supports that Pv4CL1, but not Pv4CL2, is the key 4CL isozyme involved in lignin biosynthesis.
   enzyme: 4-coumarate coenzyme A ligase [Lithospermum erythrorhizon], gene not recorded
   enzyme: 4-coumarate:CoA ligase [Hypericum calycinum], encoded by CNL; activated by K+, Mg2+; located in peroxisome; evidence: PMID 22992510. Note: CNL has cinnamate:CoA ligase activity based on in vitro assays. Though CNL can act on a number of substrates, the level of activity is substantially reduced when compounds other than trans-cinnamate are used in the assay. For example, CoA ligase activity is drops by almost 80% when 4-coumarate is used as the substrate. Transcripts of CNL are up-regulated following treatment with a yeast elicitor and prior to production of the hyperxanthone E phytoalexin suggesting that this enzyme helps to shunt trans-cinnamate towards benzenoid compound biosynthesis, such as hyperxanthone E biosynthesis, and away from phenylpropanoid biosynthesis. The activity of this enzyme depends on Mg2+ and K+. Optimal concentrations for these cations are 2.5 and 100 mM, respectively.
   enzyme: 4-coumarate:CoA ligase [Petunia x hybrida], encoded by CNL; located in peroxisome; evidence: PMID 22649270, 22771854. Note: CNL (CiNnamate:CoA Ligase),also known as AAE (Acyl Activating Enzyme), is believed to perform the first committed step in a benzenoid biosynthetic route in Petunia x hybrida [PMID 22771854, 22649270]. Recombinant His-tagged CNL affinity-purified from E.coli showed activity with 4-coumarate, trans-caffeate, and trans-cinnamate in vitro. But, it had the highest affinity for and highest catalytic activity with trans-cinnamate suggesting that this is the preferred endogenous substrate for this enzyme. CNL/AAE did not show any activity with ferulic acid, benzoic acid, or short, medium, or long-chain fatty acids. Its cinnamate:CoA ligase activity was further supported through experiments performed using a chemically refolded recombinant preparation of CNL derived from a cDNA that gives rise to a shorter protein. Several additional types of evidence support the identity of CNL/AAE as a trans-cinnamate:CoA ligase. First, changes in AAE transcripts levels seem to match those observed for other enzymes participating in the floral volatile benzenoid/phenylpropanoid biosynthetic pathway and CNL/AAE transcripts are similarly expressed at a notably higher level in petal limb tissue. Second, RNAi-based analyses reveal that knocking down CNL/AAE transcript levels compromise the ability of the plants to produce benzenoid compounds downstream of benzoyl-CoA such as phenylethylbenzoate and benzylbenzoate. Finally, CNL/AAE localizes to the peroxisome consistent with the localization of another enzyme in this pathway [PMID 22649270, 22771854, 19659733].
2. (E)-4-coumaroyl-CoA + 2-oxoglutarate + dioxygen => 2,4-dihydroxycinnamoyl-CoA + succinate + CO2 (EC 1.14.11.62)
   enzyme: 4-coumaroyl 2'-hydroxylase [Ruta graveolens], encoded by JF799117; inhibited by psoralen (competitive); evidence: PMID 22168819, 18547395. Note: The JF799117 gene from Ruta graveolens encodes a bifunctional 2-oxoglutarate-dependent dioxygenase. The gene was identified based on its similarity to the At3G13610 gene of Arabidopsis thaliana col, which encodes an enzyme that catalyzes the hydroxylation of 6'-hydroxyferuloyl-CoA to 6'-hydroxyferuloyl-CoA. The gene was cloned and expressed in E. coli with a His tag, and the recombinant protein was purified to homogeneity. The purified enzyme catalyzed the hydroxylation of 4-coumaroyl-CoA and 6'-hydroxyferuloyl-CoA, producing 2,4-dihydroxycinnamate and 6'-hydroxyferuloyl-CoA, respectively. These two products undergo spontaneous lactonization, leading to formation of umbelliferone and scopoletin, respectively. The gene was also transiently expressed in Nicotiana benthamiana, and analysis of recombinant plants showed high levels of umbelliferone and scopoletin, both of which were absent in control plants.
   enzyme: 4-coumaroyl 2'-hydroxylase [Ipomoea batatas], encoded by C2'H (IbF6H2-1-1); evidence: PMID 22169019. Note: Ipomoea batatas (sweet potato) accumulates the coumarins umbelliferone and scopoletin after biotic and abiotic stresses. The C2'H gene encodes a bifunctional 2-oxoglutarate-dependent dioxygenase that catalyzes the ortho-hydroxylation of both feruloyl-CoA (an intermediate for the biosynthesis of scopoletin) and 4-coumaroyl-CoA (an intermediate for the biosynthesis of umbelliferone). A cDNA encoding the enzyme, named lb2-1-1 was isolated by PCR based on its similarity to the F6'H1 gene of Arabidopsis thaliana col. The cDNA was cloned with a His tag and expressed in Escherichia coli, and the recombinant protein was purified to homogeneity and characterized. The gene showed strong expression signals in underground stems and stems, but only slight expression in tuber tissues. The organism possesses a second gene that encodes a similar enzyme that is specific for feruloyl-CoA.
3. 2,4-dihydroxycinnamoyl-CoA => umbelliferone + coenzyme A (spontaneous)

Genes (11): LE4CL-1, 4CL5, Sb04g005210, LOC_Os02g08100.1, 4CL2, 4CL1, Pavirv00037939m, 4CL3, CNL, JF799117, C2'H

This is the pathway umbelliferone biosynthesis

Identifier: PWY-6982
Pathway class: Coumarins Biosynthesis
Linked pathways: umbelliferone -> linear furanocoumarin biosynthesis
Expected taxonomic range: Viridiplantae
References: PMID 22168819, 13873722

Summary:
Umbelliferone is a coumarin found in all higher plants and an important intermediate in the synthesis of more complex derivatives, such as poly-hydroxylated/methoxylated/prenylated coumarins, furanocoumarins and pyranocoumarins. Early tracer experiments performed with Anthoxanthum nitens (vanilla grass) and Melilotus officinalis [PMID 13805037] and with Lavandula angustifolia (lavender) [PMID 13873722] showed that cinnamate is incorporated into coumarin and 7-hydroxycoumarins and that para-hydroxylation was a prerequisite for ortho-hydroxylation. These observations lead to proposing that umbelliferone is formed after the ortho-hydroxylation of 4-coumarate that leads to synthesis of 2,4-dihydroxycinnamate, and that the latter is subsequently transformed into umbelliferone by the spontaneous closure of the lactone ring, which occurs under acidic or neutral conditions (reviewed in ). 4-coumaroyl 2'-hydroxylase, a 2-oxoglutarate-dependent dioxygenase enzyme that catalyzes this hydroxylation, was identified much later from the common rue, Ruta graveolens [PMID 22168819]. The purified enzyme could not accept 4-coumarate, but catalyzed the hydroxylation of the activated form 4-coumaroyl-CoA, producing 2,4-dihydroxycinnamate which undergoes spontaneous lactonization to form umbelliferone. The same enzyme can also hydroxylate 6'-hydroxyferuloyl-CoA, forming 6'-hydroxyferuloyl-CoA that lactonizes spontaneously to form scopoletin [PMID 22168819] (see scopoletin biosynthesis). and
